Curated chemical-gene interactions, Comparative Toxicogenomics Database
Organism: Homo sapiens

The compound results in decreased expression of mRNA:
- BCL2, BCL2L1, CASP3, CASP8, CASP9, CCNB1, CDK1, CHEK2, EPHB2, MAPK14, MAPK8, MMP2, MMP9, MRAS, TP53, VIM (PMID 37209937)
- BMP4 (PMID 23969230)

The compound results in increased expression of mRNA:
- BAX, CDH1, CDH2, CDKN1A, CYCS, FADD, FAS, FASLG, TNF, TNFRSF10B, TNFRSF1A, TNFRSF25, TRADD (PMID 37209937)
- CEBPB, SPI1 (PMID 32822868)

The compound results in decreased expression of protein:
- BCL2L1, CASP3, CASP8, CCNB1, PARP1, TP53 (PMID 37209937)
- ACTA2, BMP4 (PMID 23969230)
- BCL2 (PMID 23994742)

The compound results in increased expression of protein:
- BAD, BAK1, CDKN1A, FAS, TNFRSF1A (PMID 37209937)
- CBL, SPI1 (PMID 32822868)
- BAX (PMID 23969230)
- NLRP3 (PMID 37393521)

The compound results in increased cleavage of protein:
- CASP1, CASP3, GSDMD (PMID 37393521)

The compound affects the expression of mRNA:
- BAD, BAK1 (PMID 37209937)

The compound results in increased expression of protein modified form:
- CASP3, CASP9 (PMID 23994742)

The compound affects the expression of protein:
- CASP9, CDK1 (PMID 37209937)

The compound results in increased secretion of protein:
- IL18, IL1B (PMID 37393521)

The compound results in increased acetylation of protein:
- RELA (PMID 37393521)

The compound results in decreased activity of protein:
- SLCO1B3 (PMID 38761881)

Interactions in context:
- Enzymes and Coenzymes inhibits the reaction [the compound analog inhibits the reaction [ABCB11 protein results in increased transport of Taurodeoxycholic Acid]] (PMID 35101544)
- Enzymes and Coenzymes inhibits the reaction [the compound inhibits the reaction [ABCB11 protein results in increased transport of Taurodeoxycholic Acid]] (PMID 35101544)
- the compound analog inhibits the reaction [ABCB11 protein results in increased transport of Taurodeoxycholic Acid] (PMID 35101544)
- the compound inhibits the reaction [ABCB11 protein results in increased transport of Taurodeoxycholic Acid] (PMID 35101544)
- the compound inhibits the reaction [BMP4 protein results in increased expression of ACTA2 protein] (PMID 23969230)
- [Imatinib Mesylate co-treated with the compound] results in increased expression of BAX protein (PMID 23994742)
- the compound promotes the reaction [SB 203580 results in increased expression of BAX protein] (PMID 23994742)
- [Imatinib Mesylate co-treated with the compound] results in decreased expression of BCL2 protein (PMID 23994742)
- [the compound co-treated with Acetylcysteine] results in decreased expression of BCL2 protein (PMID 37209937)
- the compound promotes the reaction [SB 203580 results in decreased expression of BCL2 protein] (PMID 23994742)
- Acetylcysteine inhibits the reaction [the compound results in increased cleavage of CASP1 protein] (PMID 37393521)
- [Imatinib Mesylate co-treated with the compound] results in increased cleavage of and results in increased activity of CASP3 protein (PMID 23994742)
- [the compound co-treated with benzyloxycarbonyl-isoleucyl-glutamyl-threonyl-aspartic acid fluoromethyl ketone] results in decreased expression of CASP3 protein (PMID 37209937)
- the compound promotes the reaction [SB 203580 results in increased cleavage of and results in increased activity of CASP3 protein] (PMID 23994742)
- the compound results in increased cleavage of and results in increased activity of CASP3 protein (PMID 23994742)
- [the compound co-treated with benzyloxycarbonyl-isoleucyl-glutamyl-threonyl-aspartic acid fluoromethyl ketone] results in decreased expression of CASP8 protein (PMID 37209937)
- [the compound co-treated with Acetylcysteine] results in decreased expression of CASP9 protein (PMID 37209937)
- the compound results in increased cleavage of and results in increased activity of CASP9 protein (PMID 23994742)
- Acetylcysteine inhibits the reaction [the compound results in increased cleavage of GSDMD protein] (PMID 37393521)
- Acetylcysteine inhibits the reaction [the compound results in increased secretion of IL18 protein] (PMID 37393521)
- Acetylcysteine inhibits the reaction [the compound results in increased secretion of IL1B protein] (PMID 37393521)
- the compound results in decreased expression of and results in decreased phosphorylation of MAPK1 protein (PMID 37209937)
- the compound results in increased phosphorylation of and results in increased activity of MAPK1 protein (PMID 32822868)
- SCH772984 inhibits the reaction [the compound results in increased phosphorylation of and results in increased activity of MAPK1 protein] (PMID 32822868)
- the compound results in decreased expression of and results in decreased phosphorylation of MAPK3 protein (PMID 37209937)
- the compound results in increased phosphorylation of and results in increased activity of MAPK3 protein (PMID 32822868)
- SCH772984 inhibits the reaction [the compound results in increased phosphorylation of and results in increased activity of MAPK3 protein] (PMID 32822868)
- the compound results in decreased expression of and results in decreased phosphorylation of MAPK8 protein (PMID 37209937)
- Acetylcysteine inhibits the reaction [the compound results in increased expression of NLRP3 protein] (PMID 37393521)
- the compound results in decreased expression of and results in increased phosphorylation of RAF1 protein (PMID 37209937)
- Acetylcysteine inhibits the reaction [the compound results in increased acetylation of RELA protein] (PMID 37393521)
- SCH772984 inhibits the reaction [the compound results in increased expression of SPI1 protein] (PMID 32822868)

Effects on cell and tissue processes:
- the compound results in increased apoptotic process, in Endometrium, Cell Line, Tumor (PMID 37209937)
- the compound results in decreased cell chemotaxis, in Endometrium, Cell Line, Tumor (PMID 37209937)
- the compound results in increased cell death, in Hepatocytes, Stem Cells (PMID 29902661)
- the compound results in decreased cell growth, in Hepatocytes, Stem Cells (PMID 29902661)
- the compound results in decreased cell growth, in Hep G2 Cells (PMID 29902661)
- the compound results in decreased cell growth, in Hepatocytes, Cells, Cultured (PMID 29902661)
- the compound results in decreased cell population proliferation, in Liver, Cell Line (PMID 23969230)
- the compound results in decreased cell population proliferation, in Endometrium, Cell Line, Tumor (PMID 37209937)
- the compound results in decreased cell-substrate adhesion, in A549 Cells (PMID 37393521)
- the compound results in decreased cell-substrate adhesion, in Lung, Epithelial Cells, Cell Line, Tumor (PMID 37393521)
- the compound results in decreased cellular metabolic process, in Endometrium, Cell Line, Tumor (PMID 37209937)
- the compound results in decreased cellular metabolic process, in A549 Cells (PMID 37393521)
- the compound results in decreased cellular metabolic process, in Lung, Epithelial Cells, Cell Line, Tumor (PMID 37393521)
- the compound affects cell volume homeostasis, in A549 Cells (PMID 37393521)
- the compound affects cell volume homeostasis, in Lung, Epithelial Cells, Cell Line, Tumor (PMID 37393521)
- the compound results in increased DNA catabolic process, endonucleolytic, in A549 Cells (PMID 37393521)
- the compound results in increased DNA catabolic process, endonucleolytic, in Lung, Epithelial Cells, Cell Line, Tumor (PMID 37393521)
- [the compound affects mitotic cell cycle process] which results in decreased G0 to G1 transition, in Endometrium, Cell Line, Tumor (PMID 37209937)
- [the compound affects mitotic cell cycle process] which results in increased G2/M transition of mitotic cell cycle, in Endometrium, Cell Line, Tumor (PMID 37209937)
- the compound affects mitotic cell cycle process, in Endometrium, Cell Line, Tumor (PMID 37209937)
- [the compound affects mitotic cell cycle process] which results in decreased mitotic S phase, in Endometrium, Cell Line, Tumor (PMID 37209937)
- the compound results in increased negative regulation of cell population proliferation, in Cell Line, Tumor (PMID 32822868)
- the compound results in increased positive regulation of neutrophil differentiation, in Cell Line, Tumor (PMID 32822868)
- the compound results in increased positive regulation of neutrophil mediated killing of gram-positive bacterium, in Cell Line, Tumor (PMID 32822868)
- SCH772984 inhibits the reaction [the compound results in increased positive regulation of neutrophil mediated killing of gram-positive bacterium], in Cell Line, Tumor (PMID 32822868)
- the compound results in increased pyroptosis, in A549 Cells (PMID 37393521)
- the compound results in increased pyroptosis, in Lung, Epithelial Cells, Cell Line, Tumor (PMID 37393521)
- Acetylcysteine inhibits the reaction [[the compound affects reactive oxygen species metabolic process] which results in increased abundance of Reactive Oxygen Species], in A549 Cells, Intracellular Space (PMID 37393521)
- Acetylcysteine inhibits the reaction [[the compound affects reactive oxygen species metabolic process] which results in increased abundance of Reactive Oxygen Species], in Lung, Epithelial Cells, Cell Line, Tumor, Intracellular Space (PMID 37393521)
- the compound affects reactive oxygen species metabolic process, in Endometrium, Cell Line, Tumor (PMID 37209937)
- the compound affects reactive oxygen species metabolic process, in A549 Cells, Intracellular Space (PMID 37393521)
- the compound affects reactive oxygen species metabolic process, in Lung, Epithelial Cells, Cell Line, Tumor, Intracellular Space (PMID 37393521)
- [the compound affects reactive oxygen species metabolic process] which results in increased abundance of Reactive Oxygen Species, in Endometrium, Cell Line, Tumor (PMID 37209937)
- [the compound affects reactive oxygen species metabolic process] which results in increased abundance of Reactive Oxygen Species, in A549 Cells, Intracellular Space (PMID 37393521)
- [the compound affects reactive oxygen species metabolic process] which results in increased abundance of Reactive Oxygen Species, in Lung, Epithelial Cells, Cell Line, Tumor, Intracellular Space (PMID 37393521)
- the compound affects regulation of mitochondrial membrane potential, in Endometrium, Cell Line, Tumor, Mitochondria (PMID 37209937)
- the compound results in decreased wound healing, spreading of cells, in Endometrium, Cell Line, Tumor (PMID 37209937)

Compound: saikosaponin D (MeSH C025759)
